A KEGG ortholog group

Name of this ortholog: Mesyanzhinovviridae bifunctional DNA primase/polymerase
KEGG ortholog K26660
